Mtss1 (MGI:MGI:2384818)
GO-CAM causal activity model. Organism: Mus musculus.

Annotated activities:
- Mtss1 has actin binding [direct assay: PMID 12482861]
- Mtss1 has actin filament binding [direct assay: PMID 21406566]
- Mtss1 acts causally upstream of or within actin filament polymerization [direct assay: PMID 12482861]
- Mtss1 acts causally upstream of or within in utero embryonic development [genetic interaction: PMID 21406566]
- Mtss1 acts causally upstream of or within magnesium ion homeostasis [mutant phenotype: PMID 21406566]
- Mtss1 acts causally upstream of or within adherens junction maintenance [mutant phenotype: PMID 21406566]
- Mtss1 acts causally upstream of or within metanephric tubule development [mutant phenotype: PMID 21406566]
- Mtss1 acts causally upstream of or within bone mineralization [mutant phenotype: PMID 21406566]
- Mtss1 acts causally upstream of or within actin filament organization [direct assay: PMID 12482861]
- Mtss1 acts causally upstream of or within positive regulation of actin filament bundle assembly [mutant phenotype: PMID 21406566]
Other statements:
- Mtss1 (located in adherens junction) [direct assay: PMID 21406566]
- Mtss1 (located in cytoplasm) [direct assay: PMID 12482861]